Pathway figure: Cardioprotective Effect of circ_SMG6 Knockdown against Myocardial Ischemia/Reperfusion Injury Correlates with miR-138-5p-Mediated EGR1/TLR4/TRIF Inactivation
Paper: Cardioprotective Effect of circ_SMG6 Knockdown against Myocardial Ischemia/Reperfusion Injury Correlates with miR-138-5p-Mediated EGR1/TLR4/TRIF Inactivation. Chen Huang, et al. Oxid Med Cell Longev. 2022;2022:1927260. PMC8813281, F7
Text mining of the figure suggests these Homo sapiens genes: EGR1, TLR4, TRIM69, TICAM1

Caption: Molecular mechanism underling the circ_SMG6/miR-138-5p/EGR1 regulatory network in myocardial I/R injury. circ_SMG6 and EGR1 are abundantly expressed while miR-138-5p is weakly expressed in myocardial tissues of I/R mice. circ_SMG6 competitively binds to miR-138-5p to upregulate the expression of EGR1 and to promote the binding of EGR1 to the TLR4 promoter, thus activating the TLR4/TRIF signaling pathway. By this mechanism, a large number of neutrophils are recruited, and myocardial I/R injury is ultimately aggravated.
